Roles of ceramide and sphingolipids in pancreatic Beta-cell function and dysfunction
Roles of ceramide and sphingolipids in pancreatic β-cell function and dysfunction. Ebru Boslem, et al. Islets. 2012 May 1;4(3):177-187. PMC3442815, F1

Figure 1. Ceramide synthesis. The first step of de novo ceramide synthesis involves the condensation of palmitoyl-CoA and serine by serine palmitoyltransferase. Other long-chain fatty acyl-CoAs, commonly 14 to 26 carbons long can also be incorporated as a side-chain following sphinganine synthesis by 3-ketosphinganine reductase (not shown, see ) by the action of ceramide synthases 1–6. These synthases, also known as longevity assurance homologs (Lass) 1–6, have different chain length specificities in regard to their fatty acyl-CoA substrates. Following ceramide breakdown to its sphingosine backbone by neutral or acidic ceramidases (CDase) within different subcellular compartments, the sphingosine is transported out of the lysosome and can be reincorporated back into ceramide via ceramide synthase. This salvage pathway of ceramide synthesis utilizes the same ceramide synthases involved in the de novo pathway.
